UDP-3-O-(3-hydroxymyristoyl)glucosamine N-acyltransferase
Rhea reaction RHEA:53836 (part 2 of 2)

- Marinomonas sp. (strain MWYL1): lpxD, UDP-3-O-acylglucosamine N-acyltransferase (A6VUT2; by sequence model)
- Mesorhizobium japonicum (strain LMG 29417 / CECT 9101 / MAFF 303099) (Mesorhizobium loti (strain MAFF 303099)): lpxD, UDP-3-O-acylglucosamine N-acyltransferase (Q98MC4; by sequence model)
- Methylacidiphilum infernorum (isolate V4) (Methylokorus infernorum (strain V4)): lpxD, UDP-3-O-acylglucosamine N-acyltransferase (B3E0P9; by sequence model)
- Methylobacillus flagellatus (strain ATCC 51484 / DSM 6875 / VKM B-1610 / KT): lpxD, UDP-3-O-acylglucosamine N-acyltransferase (Q1H149; by sequence model)
- Methylobacterium nodulans (strain LMG 21967 / CNCM I-2342 / ORS 2060): lpxD, UDP-3-O-acylglucosamine N-acyltransferase (B8INJ6; by sequence model)
- Methylobacterium radiotolerans (strain ATCC 27329 / DSM 1819 / JCM 2831 / NBRC 15690 / NCIMB 10815 / 0-1): lpxD, UDP-3-O-acylglucosamine N-acyltransferase (B1LTP6; by sequence model)
- Methylobacterium sp. (strain 4-46): lpxD, UDP-3-O-acylglucosamine N-acyltransferase (B0UQ03; by sequence model)
- Methylococcus capsulatus (strain ATCC 33009 / NCIMB 11132 / Bath): lpxD, UDP-3-O-acylglucosamine N-acyltransferase (Q9AIP8; by sequence model)
- Methylorubrum extorquens (strain CM4 / NCIMB 13688) (Methylobacterium extorquens): lpxD, UDP-3-O-acylglucosamine N-acyltransferase (B7KZG7; by sequence model)
- Methylorubrum extorquens (strain PA1) (Methylobacterium extorquens): lpxD, UDP-3-O-acylglucosamine N-acyltransferase (A9W4H0; by sequence model)
- Methylorubrum populi (strain ATCC BAA-705 / NCIMB 13946 / BJ001) (Methylobacterium populi): lpxD, UDP-3-O-acylglucosamine N-acyltransferase (B1ZLC2; by sequence model)
- Microcystis aeruginosa (strain NIES-843 / IAM M-2473): lpxD, UDP-3-O-acylglucosamine N-acyltransferase (B0JUA2; by sequence model)
- Myxococcus xanthus (strain DK1622): lpxD, UDP-3-O-acylglucosamine N-acyltransferase (Q1D385; by sequence model)
- Neisseria gonorrhoeae (strain ATCC 700825 / FA 1090): lpxD, UDP-3-O-acylglucosamine N-acyltransferase (Q5F5W6; by sequence model)
- Neisseria gonorrhoeae (strain NCCP11945): lpxD, UDP-3-O-acylglucosamine N-acyltransferase (B4RR13; by sequence model)
- Neisseria meningitidis serogroup A / serotype 4A (strain DSM 15465 / Z2491): lpxD, UDP-3-O-acylglucosamine N-acyltransferase (Q9JX29; by sequence model)
- Neisseria meningitidis serogroup B (strain ATCC BAA-335 / MC58): lpxD, UDP-3-O-acylglucosamine N-acyltransferase (P95377; by sequence model)
- Neisseria meningitidis serogroup C (strain 053442): lpxD, UDP-3-O-acylglucosamine N-acyltransferase (A9M3S8; by sequence model)
- Neisseria meningitidis serogroup C / serotype 2a (strain ATCC 700532 / DSM 15464 / FAM18): lpxD, UDP-3-O-acylglucosamine N-acyltransferase (A1KRL2; by sequence model)
- Nitratidesulfovibrio vulgaris (strain ATCC 29579 / DSM 644 / CCUG 34227 / NCIMB 8303 / VKM B-1760 / Hildenborough) (Desulfovibrio vulgaris): lpxD, UDP-3-O-acylglucosamine N-acyltransferase (Q729I2; by sequence model)
- Nitratidesulfovibrio vulgaris (strain DSM 19637 / Miyazaki F) (Desulfovibrio vulgaris): lpxD, UDP-3-O-acylglucosamine N-acyltransferase (B8DSI1; by sequence model)
- Nitrobacter hamburgensis (strain DSM 10229 / NCIMB 13809 / X14): lpxD, UDP-3-O-acylglucosamine N-acyltransferase (Q1QMM8; by sequence model)
- Nitrobacter winogradskyi (strain ATCC 25391 / DSM 10237 / CIP 104748 / NCIMB 11846 / Nb-255): lpxD2, UDP-3-O-acylglucosamine N-acyltransferase 2 (Q3SMZ4; by sequence model); lpxD1, UDP-3-O-acylglucosamine N-acyltransferase 1 (Q3SRI1; by sequence model)
- Nitrosococcus oceani (strain ATCC 19707 / BCRC 17464 / JCM 30415 / NCIMB 11848 / C-107): lpxD, UDP-3-O-acylglucosamine N-acyltransferase (Q3JEI7; by sequence model)
- Nostoc punctiforme (strain ATCC 29133 / PCC 73102): lpxD, UDP-3-O-acylglucosamine N-acyltransferase (B2IUM5; by sequence model)
- Nostoc sp. (strain PCC 7120 / SAG 25.82 / UTEX 2576): lpxD, UDP-3-O-acylglucosamine N-acyltransferase (Q8YSL0; by sequence model)
- Oleidesulfovibrio alaskensis (strain ATCC BAA-1058 / DSM 17464 / G20) (Desulfovibrio alaskensis): lpxD, UDP-3-O-acylglucosamine N-acyltransferase (Q312H3; by sequence model)
- Parabacteroides distasonis (strain ATCC 8503 / DSM 20701 / CIP 104284 / JCM 5825 / NCTC 11152): lpxD, UDP-3-O-acylglucosamine N-acyltransferase (A6LDS1; by sequence model)
- Paraburkholderia phymatum (strain DSM 17167 / CIP 108236 / LMG 21445 / STM815) (Burkholderia phymatum): lpxD, UDP-3-O-acylglucosamine N-acyltransferase (B2JIB6; by sequence model)
- Paraburkholderia phytofirmans (strain DSM 17436 / LMG 22146 / PsJN) (Burkholderia phytofirmans): lpxD, UDP-3-O-acylglucosamine N-acyltransferase (B2T5I4; by sequence model)
- Paraburkholderia xenovorans (strain LB400): lpxD, UDP-3-O-acylglucosamine N-acyltransferase (Q13XC6; by sequence model)
- Paracidovorax citrulli (strain AAC00-1) (Acidovorax citrulli): lpxD, UDP-3-O-acylglucosamine N-acyltransferase (A1TN79; by sequence model)
- Paracoccus denitrificans (strain Pd 1222): lpxD, UDP-3-O-acylglucosamine N-acyltransferase (A1B1F2; by sequence model)
- Paramagnetospirillum magneticum (strain ATCC 700264 / AMB-1) (Magnetospirillum magneticum): lpxD, UDP-3-O-acylglucosamine N-acyltransferase (Q2W4D3; by sequence model)
- Parasynechococcus marenigrum (strain WH8102): lpxD, UDP-3-O-acylglucosamine N-acyltransferase (Q7U841; by sequence model)
- Parvibaculum lavamentivorans (strain DS-1 / DSM 13023 / NCIMB 13966): lpxD, UDP-3-O-acylglucosamine N-acyltransferase (A7HY09; by sequence model)
- Pasteurella multocida (strain Pm70): lpxD, UDP-3-O-acylglucosamine N-acyltransferase (Q9CJL0; by sequence model)
- Pectobacterium atrosepticum (strain SCRI 1043 / ATCC BAA-672) (Erwinia carotovora subsp. atroseptica): lpxD, UDP-3-O-(3-hydroxymyristoyl)glucosamine N-acyltransferase (Q6D8D3; by sequence model)
- Phenylobacterium zucineum (strain HLK1): lpxD, UDP-3-O-acylglucosamine N-acyltransferase (B4RBY4; by sequence model)
- Phocaeicola vulgatus (strain ATCC 8482 / DSM 1447 / JCM 5826 / CCUG 4940 / NBRC 14291 / NCTC 11154) (Bacteroides vulgatus): lpxD, UDP-3-O-acylglucosamine N-acyltransferase (A6KWL3; by sequence model)
- Photobacterium profundum (strain SS9): lpxD, UDP-3-O-acylglucosamine N-acyltransferase (Q6LN34; by sequence model)
- Photorhabdus laumondii subsp. laumondii (strain DSM 15139 / CIP 105565 / TT01) (Photorhabdus luminescens subsp. laumondii): lpxD, UDP-3-O-(3-hydroxymyristoyl)glucosamine N-acyltransferase (Q7N8N7; by sequence model)
- Polaromonas naphthalenivorans (strain CJ2): lpxD, UDP-3-O-acylglucosamine N-acyltransferase (A1VN50; by sequence model)
- Polaromonas sp. (strain JS666 / ATCC BAA-500): lpxD, UDP-3-O-acylglucosamine N-acyltransferase (Q12A41; by sequence model)
- Polynucleobacter asymbioticus (strain DSM 18221 / CIP 109841 / QLW-P1DMWA-1) (Polynucleobacter necessarius subsp. asymbioticus): lpxD, UDP-3-O-acylglucosamine N-acyltransferase (A4SYU1; by sequence model)
- Polynucleobacter necessarius subsp. necessarius (strain STIR1): lpxD, UDP-3-O-acylglucosamine N-acyltransferase (B1XTV3; by sequence model)
- Porphyromonas gingivalis (strain ATCC 33277 / DSM 20709 / CIP 103683 / JCM 12257 / NCTC 11834 / 2561): lpxD, UDP-3-O-acylglucosamine N-acyltransferase (B2RME3; by sequence model)
- Porphyromonas gingivalis (strain ATCC BAA-308 / W83): lpxD, UDP-3-O-acylglucosamine N-acyltransferase (Q7MXT7; by sequence model)
- Prochlorococcus marinus (strain MIT 9312): lpxD, UDP-3-O-acylglucosamine N-acyltransferase (Q31B90; by sequence model)
- Prochlorococcus marinus (strain MIT 9313): lpxD, UDP-3-O-acylglucosamine N-acyltransferase (Q7V843; by sequence model)
- Prochlorococcus marinus (strain MIT 9515): lpxD, UDP-3-O-acylglucosamine N-acyltransferase (A2BW42; by sequence model)
- Prochlorococcus marinus (strain NATL2A): lpxD, UDP-3-O-acylglucosamine N-acyltransferase (Q46LE1; by sequence model)
- Prochlorococcus marinus (strain SARG / CCMP1375 / SS120): lpxD, UDP-3-O-acylglucosamine N-acyltransferase (Q7VC79; by sequence model)
- Prochlorococcus marinus subsp. pastoris (strain CCMP1986 / NIES-2087 / MED4): lpxD, UDP-3-O-acylglucosamine N-acyltransferase (Q7V1R8; by sequence model)
- Protochlamydia amoebophila (strain UWE25): lpxD, UDP-3-O-acylglucosamine N-acyltransferase (Q6MAE7; by sequence model)
- Pseudoalteromonas atlantica (strain T6c / ATCC BAA-1087): lpxD, UDP-3-O-acylglucosamine N-acyltransferase (Q15WF3; by sequence model)
- Pseudoalteromonas translucida (strain TAC 125): lpxD, UDP-3-O-acylglucosamine N-acyltransferase (Q3IIY4; by sequence model)
- Pseudomonas aeruginosa (strain ATCC 15692 / DSM 22644 / CIP 104116 / JCM 14847 / LMG 12228 / 1C / PRS 101 / PAO1): lpxD, UDP-3-O-acylglucosamine N-acyltransferase (Q9HXY6; by sequence model)
- Pseudomonas aeruginosa (strain LESB58): lpxD, UDP-3-O-acylglucosamine N-acyltransferase (B7V7U2; by sequence model)
- Pseudomonas aeruginosa (strain UCBPP-PA14): lpxD, UDP-3-O-acylglucosamine N-acyltransferase (Q02RB8; by sequence model)
- Pseudomonas entomophila (strain DSM 28517 / CCUG 61470 / CECT 7985 / L48): lpxD, UDP-3-O-acylglucosamine N-acyltransferase (Q1I636; by sequence model)
- Pseudomonas fluorescens (strain ATCC BAA-477 / NRRL B-23932 / Pf-5): lpxD, UDP-3-O-acylglucosamine N-acyltransferase (Q4KHG6; by sequence model)
- Pseudomonas fluorescens (strain Pf0-1): lpxD, UDP-3-O-acylglucosamine N-acyltransferase (Q3KHA2; by sequence model)
- Pseudomonas fluorescens (strain SBW25): lpxD, UDP-3-O-acylglucosamine N-acyltransferase (C3K605; by sequence model)
- Pseudomonas paraeruginosa (strain DSM 24068 / PA7) (Pseudomonas aeruginosa (strain PA7)): lpxD, UDP-3-O-acylglucosamine N-acyltransferase (A6V1E2; by sequence model)
- Pseudomonas putida (strain ATCC 47054 / DSM 6125 / CFBP 8728 / NCIMB 11950 / KT2440): lpxD, UDP-3-O-acylglucosamine N-acyltransferase (Q88MH0; by sequence model)
- Pseudomonas putida (strain ATCC 700007 / DSM 6899 / JCM 31910 / BCRC 17059 / LMG 24140 / F1): lpxD, UDP-3-O-acylglucosamine N-acyltransferase (A5W840; by sequence model)
- Pseudomonas putida (strain GB-1): lpxD, UDP-3-O-acylglucosamine N-acyltransferase (B0KSA9; by sequence model)
- Pseudomonas putida (strain W619): lpxD, UDP-3-O-acylglucosamine N-acyltransferase (B1JBQ0; by sequence model)
- Pseudomonas savastanoi pv. phaseolicola (strain 1448A / Race 6) (Pseudomonas syringae pv. phaseolicola (strain 1448A / Race 6)): lpxD, UDP-3-O-acylglucosamine N-acyltransferase (Q48F69; by sequence model)
- Pseudomonas syringae pv. syringae (strain B728a): lpxD, UDP-3-O-acylglucosamine N-acyltransferase (Q4ZWR8; by sequence model)
- Pseudomonas syringae pv. tomato (strain ATCC BAA-871 / DC3000): lpxD, UDP-3-O-acylglucosamine N-acyltransferase (Q886N3; by sequence model)
- Psychrobacter arcticus (strain DSM 17307 / VKM B-2377 / 273-4): lpxD, UDP-3-O-acylglucosamine N-acyltransferase (Q4FRI2; by sequence model)
- Psychrobacter cryohalolentis (strain ATCC BAA-1226 / DSM 17306 / VKM B-2378 / K5): lpxD, UDP-3-O-acylglucosamine N-acyltransferase (Q1QA19; by sequence model)
- Psychromonas ingrahamii (strain DSM 17664 / CCUG 51855 / 37): lpxD, UDP-3-O-acylglucosamine N-acyltransferase (A1SYV3; by sequence model)
- Ralstonia nicotianae (strain ATCC BAA-1114 / GMI1000) (Ralstonia solanacearum): lpxD, UDP-3-O-acylglucosamine N-acyltransferase (Q8XZI1; by sequence model)
- Ralstonia pickettii (strain 12J): lpxD, UDP-3-O-acylglucosamine N-acyltransferase (B2UBB1; by sequence model)
- Rhizobium etli (strain ATCC 51251 / DSM 11541 / JCM 21823 / NBRC 15573 / CFN 42): lpxD, UDP-3-O-acylglucosamine N-acyltransferase (Q2K8X9; by sequence model)
- Rhizobium johnstonii (strain DSM 114642 / LMG 32736 / 3841) (Rhizobium leguminosarum bv. viciae): lpxD, UDP-3-O-acylglucosamine N-acyltransferase (Q1MH46; by sequence model)
- Rhizobium meliloti (strain 1021) (Ensifer meliloti) (Sinorhizobium meliloti): lpxD, UDP-3-O-acylglucosamine N-acyltransferase (Q92Q47; by sequence model)
- Rhizobium rhizogenes (strain K84 / ATCC BAA-868) (Agrobacterium radiobacter): lpxD, UDP-3-O-acylglucosamine N-acyltransferase (B9JEX8; by sequence model)
- Rhodopirellula baltica (strain DSM 10527 / NCIMB 13988 / SH1): lpxD, UDP-3-O-acylglucosamine N-acyltransferase (Q7UEV1; by sequence model)
- Rhodopseudomonas palustris (strain ATCC BAA-98 / CGA009): lpxD, UDP-3-O-acylglucosamine N-acyltransferase (Q6N5Q9; by sequence model)
- Rhodopseudomonas palustris (strain BisB18): lpxD2, UDP-3-O-acylglucosamine N-acyltransferase 2 (Q215C1; by sequence model); lpxD1, UDP-3-O-acylglucosamine N-acyltransferase 1 (Q215E0; by sequence model)
- Rhodopseudomonas palustris (strain BisB5): lpxD, UDP-3-O-acylglucosamine N-acyltransferase (Q136B3; by sequence model)
- Rhodopseudomonas palustris (strain HaA2): lpxD, UDP-3-O-acylglucosamine N-acyltransferase (Q2IW89; by sequence model)
- Rhodopseudomonas palustris (strain TIE-1): lpxD, UDP-3-O-acylglucosamine N-acyltransferase (B3Q7J5; by sequence model)
- Rhodospirillum centenum (strain ATCC 51521 / SW): lpxD, UDP-3-O-acylglucosamine N-acyltransferase (B6ISU1; by sequence model)
- Rickettsia africae (strain ESF-5): lpxD, UDP-3-O-acylglucosamine N-acyltransferase (C3PM38; by sequence model)
- Rickettsia akari (strain Hartford): lpxD, UDP-3-O-acylglucosamine N-acyltransferase (A8GLS2; by sequence model)
- Rickettsia bellii (strain RML369-C): lpxD, UDP-3-O-acylglucosamine N-acyltransferase (Q1RH94; by sequence model)
- Rickettsia canadensis (strain McKiel): lpxD, UDP-3-O-acylglucosamine N-acyltransferase (A8EX78; by sequence model)
- Rickettsia conorii (strain ATCC VR-613 / Malish 7): lpxD, UDP-3-O-acylglucosamine N-acyltransferase (Q92JQ7; by sequence model)
- Rickettsia felis (strain ATCC VR-1525 / URRWXCal2) (Rickettsia azadi): lpxD, UDP-3-O-acylglucosamine N-acyltransferase (Q4UNJ8; by sequence model)
- Rickettsia massiliae (strain Mtu5): lpxD, UDP-3-O-acylglucosamine N-acyltransferase (A8F0C5; by sequence model)
- Rickettsia peacockii (strain Rustic): lpxD, UDP-3-O-acylglucosamine N-acyltransferase (C4K0C3; by sequence model)
- Rickettsia prowazekii (strain Madrid E): lpxD, UDP-3-O-acylglucosamine N-acyltransferase (Q9ZED3; by sequence model)
- Rickettsia rickettsii: lpxD, UDP-3-O-acylglucosamine N-acyltransferase (P32202; by sequence model)
- Rickettsia rickettsii (strain Iowa): lpxD, UDP-3-O-acylglucosamine N-acyltransferase (B0BVR5; by sequence model)
- Rickettsia rickettsii (strain Sheila Smith): lpxD, UDP-3-O-acylglucosamine N-acyltransferase (A8GQD0; by sequence model)
- Rickettsia typhi (strain ATCC VR-144 / Wilmington): lpxD, UDP-3-O-acylglucosamine N-acyltransferase (Q68XZ4; by sequence model)
- Rippkaea orientalis (strain PCC 8801 / RF-1) (Cyanothece sp. (strain PCC 8801)): lpxD, UDP-3-O-acylglucosamine N-acyltransferase (B7JUM7; by sequence model)
- Ruegeria pomeroyi (strain ATCC 700808 / DSM 15171 / DSS-3) (Silicibacter pomeroyi): lpxD, UDP-3-O-acylglucosamine N-acyltransferase (Q5LS40; by sequence model)
- Ruthia magnifica subsp. Calyptogena magnifica: lpxD, UDP-3-O-acylglucosamine N-acyltransferase (A1AWJ9; by sequence model)
- Saccharophagus degradans (strain 2-40 / ATCC 43961 / DSM 17024): lpxD, UDP-3-O-acylglucosamine N-acyltransferase (Q21HI2; by sequence model)
- Salmonella choleraesuis (strain SC-B67): lpxD, UDP-3-O-(3-hydroxymyristoyl)glucosamine N-acyltransferase (Q57T29; by sequence model)
- Salmonella paratyphi A (strain ATCC 9150 / SARB42): lpxD, UDP-3-O-(3-hydroxymyristoyl)glucosamine N-acyltransferase (Q5PD75; by sequence model)
- Salmonella typhi: lpxD, UDP-3-O-(3-hydroxymyristoyl)glucosamine N-acyltransferase (P0A1X5; by sequence model)
- Salmonella typhimurium (strain LT2 / SGSC1412 / ATCC 700720): lpxD, UDP-3-O-(3-hydroxymyristoyl)glucosamine N-acyltransferase (P0A1X4; by sequence model)
- Shewanella denitrificans (strain OS217 / ATCC BAA-1090 / DSM 15013): lpxD, UDP-3-O-acylglucosamine N-acyltransferase (Q12NX7; by sequence model)
- Shewanella frigidimarina (strain NCIMB 400): lpxD, UDP-3-O-acylglucosamine N-acyltransferase (Q085D2; by sequence model)
- Shewanella oneidensis (strain ATCC 700550 / JCM 31522 / CIP 106686 / LMG 19005 / NCIMB 14063 / MR-1): lpxD, UDP-3-O-acylglucosamine N-acyltransferase (Q8EGG5; by sequence model)
- Shewanella sp. (strain MR-4): lpxD, UDP-3-O-acylglucosamine N-acyltransferase (Q0HGW5; by sequence model)
- Shewanella sp. (strain MR-7): lpxD, UDP-3-O-acylglucosamine N-acyltransferase (Q0HT72; by sequence model)
- Shigella boydii serotype 4 (strain Sb227): lpxD, UDP-3-O-(3-hydroxymyristoyl)glucosamine N-acyltransferase (Q325W1; by sequence model)
- Shigella dysenteriae serotype 1 (strain Sd197): lpxD, UDP-3-O-(3-hydroxymyristoyl)glucosamine N-acyltransferase (Q32JT0; by sequence model)
- Shigella flexneri: lpxD, UDP-3-O-(3-hydroxymyristoyl)glucosamine N-acyltransferase (P65324; by sequence model)
- Shigella sonnei (strain Ss046): lpxD, UDP-3-O-(3-hydroxymyristoyl)glucosamine N-acyltransferase (Q3Z5H9; by sequence model)
- Sinorhizobium fredii (strain NBRC 101917 / NGR234): lpxD, UDP-3-O-acylglucosamine N-acyltransferase (C3MBR0; by sequence model)
- Sinorhizobium medicae (strain WSM419) (Ensifer medicae): lpxD, UDP-3-O-acylglucosamine N-acyltransferase (A6U8L0; by sequence model)
- Sodalis glossinidius (strain morsitans): lpxD, UDP-3-O-(3-hydroxymyristoyl)glucosamine N-acyltransferase (Q2NRL7; by sequence model)
- Sulfurimonas denitrificans (strain ATCC 33889 / DSM 1251) (Thiomicrospira denitrificans (strain ATCC 33889 / DSM 1251)): lpxD2, UDP-3-O-acylglucosamine N-acyltransferase 2 (Q30RG4; by sequence model); lpxD1, UDP-3-O-acylglucosamine N-acyltransferase 1 (Q30RG5; by sequence model)
- Synechococcus elongatus (strain ATCC 33912 / PCC 7942 / FACHB-805) (Anacystis nidulans R2): lpxD, UDP-3-O-acylglucosamine N-acyltransferase (Q31N90; by sequence model)
- Synechococcus sp. (strain ATCC 27144 / PCC 6301 / SAUG 1402/1) (Anacystis nidulans): lpxD, UDP-3-O-acylglucosamine N-acyltransferase (Q5N5W9; by sequence model)
- Synechococcus sp. (strain CC9605): lpxD, UDP-3-O-acylglucosamine N-acyltransferase (Q3AIH3; by sequence model)
- Synechococcus sp. (strain CC9902): lpxD, UDP-3-O-acylglucosamine N-acyltransferase (Q3AYS2; by sequence model)
- Synechococcus sp. (strain JA-2-3B'a(2-13)) (Cyanobacteria bacterium Yellowstone B-Prime): lpxD, UDP-3-O-acylglucosamine N-acyltransferase (Q2JLY8; by sequence model)
- Synechococcus sp. (strain JA-3-3Ab) (Cyanobacteria bacterium Yellowstone A-Prime): lpxD, UDP-3-O-acylglucosamine N-acyltransferase (Q2JVM2; by sequence model)
- Synechococcus sp. (strain WH7803): lpxD, UDP-3-O-acylglucosamine N-acyltransferase (A5GKW4; by sequence model)
- Synechocystis sp. (strain ATCC 27184 / PCC 6803 / Kazusa): lpxD, UDP-3-O-acylglucosamine N-acyltransferase (Q55612; by sequence model)
- Syntrophobacter fumaroxidans (strain DSM 10017 / MPOB): lpxD, UDP-3-O-acylglucosamine N-acyltransferase (A0LPR5; by sequence model)
- Syntrophotalea carbinolica (strain DSM 2380 / NBRC 103641 / GraBd1) (Pelobacter carbinolicus): lpxD, UDP-3-O-acylglucosamine N-acyltransferase (Q3A555; by sequence model)
- Syntrophus aciditrophicus (strain SB): lpxD, UDP-3-O-acylglucosamine N-acyltransferase (Q2LVL5; by sequence model)
- Thermosynechococcus vestitus (strain NIES-2133 / IAM M-273 / BP-1): lpxD, UDP-3-O-acylglucosamine N-acyltransferase (Q8DMS9; by sequence model)
- Thiobacillus denitrificans (strain ATCC 25259 / T1): lpxD, UDP-3-O-acylglucosamine N-acyltransferase (Q3SKN1; by sequence model)
- Tolumonas auensis (strain DSM 9187 / NBRC 110442 / TA 4): lpxD, UDP-3-O-acylglucosamine N-acyltransferase (C4L854; by sequence model)
- Trichodesmium erythraeum (strain IMS101): lpxD, UDP-3-O-acylglucosamine N-acyltransferase (Q10VF5; by sequence model)
- Trichormus variabilis (strain ATCC 29413 / PCC 7937) (Anabaena variabilis): lpxD, UDP-3-O-acylglucosamine N-acyltransferase (Q3MEX5; by sequence model)
- Variovorax paradoxus (strain S110): lpxD, UDP-3-O-acylglucosamine N-acyltransferase (C5CKT0; by sequence model)
- Verminephrobacter eiseniae (strain EF01-2): lpxD, UDP-3-O-acylglucosamine N-acyltransferase (A1WHV2; by sequence model)
- Vesicomyosocius okutanii subsp. Calyptogena okutanii (strain HA): lpxD, UDP-3-O-acylglucosamine N-acyltransferase (A5CWN8; by sequence model)
- Vibrio cholerae serotype O1 (strain ATCC 39315 / El Tor Inaba N16961): lpxD, UDP-3-O-acylglucosamine N-acyltransferase (Q9KPW2; by sequence model)
- Vibrio parahaemolyticus serotype O3:K6 (strain RIMD 2210633): lpxD, UDP-3-O-acylglucosamine N-acyltransferase (Q87ME7; by sequence model)
- Vibrio vulnificus (strain CMCP6): lpxD, UDP-3-O-acylglucosamine N-acyltransferase (Q8DBF1; by sequence model)
- Vibrio vulnificus (strain YJ016): lpxD, UDP-3-O-acylglucosamine N-acyltransferase (Q7MIH0; by sequence model)
- Wigglesworthia glossinidia brevipalpis: lpxD, UDP-3-O-(3-hydroxymyristoyl)glucosamine N-acyltransferase (Q8D2H2; by sequence model)
- Wolinella succinogenes (strain ATCC 29543 / DSM 1740 / CCUG 13145 / JCM 31913 / LMG 7466 / NCTC 11488 / FDC 602W) (Vibrio succinogenes): lpxD, UDP-3-O-acylglucosamine N-acyltransferase (Q7MAQ2; by sequence model)
- Xanthomonas campestris pv. campestris (strain 8004): lpxD, UDP-3-O-acylglucosamine N-acyltransferase (Q4USQ0; by sequence model)
- Xanthomonas campestris pv. campestris (strain ATCC 33913 / DSM 3586 / NCPPB 528 / LMG 568 / P 25): lpxD, UDP-3-O-acylglucosamine N-acyltransferase (Q8PAW3; by sequence model)
- Xanthomonas citri pv. citri (strain 306): lpxD, UDP-3-O-acylglucosamine N-acyltransferase (Q8PML5; by sequence model)
- Xanthomonas euvesicatoria pv. vesicatoria (strain 85-10) (Xanthomonas campestris pv. vesicatoria): lpxD, UDP-3-O-acylglucosamine N-acyltransferase (Q3BVL4; by sequence model)
- Xanthomonas oryzae pv. oryzae (strain KACC10331 / KXO85): lpxD, UDP-3-O-acylglucosamine N-acyltransferase (Q5H1F0; by sequence model)
- Xanthomonas oryzae pv. oryzae (strain MAFF 311018): lpxD, UDP-3-O-acylglucosamine N-acyltransferase (Q2P4B5; by sequence model)
- Xylella fastidiosa (strain 9a5c): lpxD, UDP-3-O-acylglucosamine N-acyltransferase (Q9PEI3; by sequence model)
- Xylella fastidiosa (strain M12): lpxD, UDP-3-O-acylglucosamine N-acyltransferase (B0U239; by sequence model)
- Xylella fastidiosa (strain M23): lpxD, UDP-3-O-acylglucosamine N-acyltransferase (B2I7P1; by sequence model)
- Xylella fastidiosa (strain Temecula1 / ATCC 700964): lpxD, UDP-3-O-acylglucosamine N-acyltransferase (Q87EI2; by sequence model)
- Yersinia enterocolitica: lpxD, UDP-3-O-(3-hydroxymyristoyl)glucosamine N-acyltransferase (P32203; by sequence model)
- Yersinia pestis: lpxD, UDP-3-O-(3-hydroxymyristoyl)glucosamine N-acyltransferase (P58611; by sequence model)
- Yersinia pestis bv. Antiqua (strain Antiqua): lpxD, UDP-3-O-(3-hydroxymyristoyl)glucosamine N-acyltransferase (Q1CAM4; by sequence model)
- Yersinia pestis bv. Antiqua (strain Nepal516): lpxD, UDP-3-O-(3-hydroxymyristoyl)glucosamine N-acyltransferase (Q1CFF7; by sequence model)
- Yersinia pseudotuberculosis serotype I (strain IP32953): lpxD, UDP-3-O-(3-hydroxymyristoyl)glucosamine N-acyltransferase (Q667J9; by sequence model)

Literature: PMID:19655786
